Regulatory module: Module M47: DNA-templated transcription, termination
Species: Bacillus subtilis subsp. subtilis str. 168
Database: Abasy Atlas
Enriched processes: DNA-templated transcription, termination (GO:0006353, q = 4.1e-02); transcription antitermination (GO:0031564, q = 2.6e-02); ribosome biogenesis (GO:0042254, q = 3.3e-02); ribosomal small subunit biogenesis (GO:0042274, q = 3.3e-02)
Method: natural decomposition of the regulatory network into locally independent modules

Genes:
- infB: translation initiation factor IF-2
- nusA: transcription termination/antitermination protein NusA
- rbfA: ribosome-binding factor A
- rimP
- rplGA
- ylxP: hypothetical protein
